Methionine metabolism

Organism: Neospora caninum Liverpool
Source: Library of Apicomplexan Metabolic Pathways (LAMP)

Methionine, an essential amino acid in humans is also essential to all apicomplexans and need to be salvaged from the host. The methionine metabolism pathway in Toxoplasma gondii and Neospora caninum is essential for providing two important substrates of other pathways. Homocysteine is essential for cysteine biosynthesis from serine (glycine, serine and cysteine metabolism) and S-adenosylmethionine plays important role as methyl group donor in various reactions (Examples of adenosylmethionine-dependent methyltransferases in Neospora caninum genome). This metabolic pathway is same in T. gondii and N. caninum.
A metabolic capability which is present in Plasmodium falciparum and absent in these Coccidians is the synthesis of polyamines such as spermine and spermidine. This has been incorporated with methionine metabolism in MPMP. In addition to the absence of genes coding for the enzymes ornithine decarboxylase, arginine decarboxylase and spermine/spermidine synthase in T. gondii and N. caninum genomes, the enzymes ornithine decarboxylase and arginine decarboxylase were not experimentally detected in T. gondii. It has been demonstrated that T. gondii can synthesise putrescine from host spermine in backward reaction. It was also shown that arginine from host can be metabolised to ornithine and carbamoyl phosphate [1]. Polyamine oxidase and spermidine N-acetyltransferase (SAT), spermine/spermidine N-acetyltransferase (SSAT) enzymes are present in T. gondii and N. caninum genomes. Other enzymes biochemically shown to be involved in arginine and spermine metabolism such as arginine deiminase and ornithine carbamoyltransferase are not yet identified in either genomes. The enzyme [methionine synthase]-reductase, present in T. gondii and N. caninum genomes is absent in P. falciparum.
List of genes annotated as tRNA-Met in N. caninum genome
The examples of reactions which uses S-adenosylmethionine as co-substrate can found in the page: Examples of adenosylmethionine-dependent methyltransferases in Neospora caninum genome

Sources and fates of metabolites:
- substrate Methionine, from Host
- product Adenosine, used in Purine metabolism
- substrate 10-formyl-THF, from Folate biosynthesis

Enzymes:
- [methionine synthase] reductase; EC Number: 1.16.1.8; Gene id: NCLIV_065520
- S-adenosylmethionine-dependent methyltransferase; EC Number: 2.1.1.-; Gene id: NCLIV_026450
- S-adenosylmethionine-dependent methyltransferase; EC Number: 2.1.1.-; Gene id: NCLIV_026840
- S-adenosylmethionine-dependent methyltransferase; EC Number: 2.1.1.-; Gene id: NCLIV_052430
- Homocysteine S-methyltransferase; EC Number: 2.1.1.10; Gene id: NCLIV_028500
- Methionyl-tRNA formyltransferase; EC Number: 2.1.2.9; Gene id: NCLIV_047660
- Methionine adenosyl transferase; EC Number: 2.5.1.6; Gene id: NCLIV_016880
- Adenosylhomocysteinase; EC Number: 3.3.1.1; Gene id: NCLIV_047660
- Met-tRNA ligase; EC Number: 6.1.1.10; Gene id: NCLIV_041650
- tRNA binding protein; EC Number: none; Gene id: NCLIV_006150
- tRNA binding protein; EC Number: none; Gene id: NCLIV_006150
- other listed genes: NC_LIV_tRNA_080002, NC_LIV_tRNA_090010, NC_LIV_tRNA_100013
- other listed genes: NC_LIV_tRNA_140023, NC_LIV_tRNA_140026
